MNXR167902: reaction in the MetaNetX namespace

Reaction: (9Z)-octadecenoate + H(+) + 1-(9Z-octadecenoyl)-sn-glycero-3-phosphocholine = 1,2-di-(9Z-octadecenoyl)-sn-glycero-3-phosphocholine + H2O
Mass and charge balanced.
Compounds:
- (9Z)-octadecenoate (MNXM1364393; chebi:30823), C18H33O2, charge -1, SMILES CCCCCCCC/C=C\CCCCCCCC(=O)[O-]
- H(+) (MNXM1; mnx:PROTON), H, charge 1, SMILES [H+]
- 1-(9Z-octadecenoyl)-sn-glycero-3-phosphocholine (MNXM728252; chebi:28610), C26H52NO7P, charge 0, SMILES CCCCCCCC/C=C\CCCCCCCC(=O)OC[C@@H](O)COP(=O)([O-])OCC[N+](C)(C)C
- 1,2-di-(9Z-octadecenoyl)-sn-glycero-3-phosphocholine (MNXM1364449; chebi:74669), C44H84NO8P, charge 0, SMILES CCCCCCCC/C=C\CCCCCCCC(=O)OC[C@H](COP(=O)([O-])OCC[N+](C)(C)C)OC(=O)CCCCCCC/C=C\CCCCCCCC
- H2O (WATER; mnx:WATER), H2O, charge 0, SMILES [H]O[H]

The same reaction in each source database:
- Rhea 40923: 1,2-di-(9Z-octadecenoyl)-sn-glycero-3-phosphocholine + H2O = 1-(9Z-octadecenoyl)-sn-glycero-3-phosphocholine + (9Z)-octadecenoate + H(+)
